Zfp365 (MGI:MGI:2143676)
GO-CAM causal activity model. Organism: Mus musculus.

Annotated activities:
- Zfp365 acts causally upstream of or within mitotic cytokinesis [sequence orthology: PMID 16617106]
- Zfp365 acts causally upstream of or within gamma-tubulin complex localization [sequence orthology: PMID 16617106]
- Zfp365 has protein homodimerization activity [sequence orthology: PMID 16617106]
Other statements:
- Zfp365 (located in centrosome) [sequence orthology: PMID 16617106]